FAM27B (Homo sapiens): relations recorded in Comparative Toxicogenomics Database

FAM27B is affected by S-(1,2-dichlorovinyl)-L-cysteine [PMID 35811015]; all-trans-retinoic acid [PMID 23724009]; lipopolysaccharide [PMID 35811015]; malathion [PMID 37047231]; valproic acid [PMID 29154799].